Aspirin: mechanism of action against cyclooxygenase pathway
Aspirin use and endometrial cancer risk and survival. Tsuyoshi Takiuchi, et al. Gynecol Oncol. ;148(1):222-232. PMC7531033, F2

Aspirin: mechanism of action against cyclooxygenase pathway. Aspirin exerts its anti-inflammatory effects mainly by inhibiting COX, a key enzyme responsible for PG biosynthesis from AA. Two major isoforms of COX, COX-1 and COX-2, catalyze the conversion of AA to prostanoids which are metabolized by tissue-specific synthases to different prostanoids. COX-1 is constitutively expressed in most tissues and is highly expressed in platelets, where it is involved with platelet activation via the generation of TXA2, and gastric epithelial cells where it protects gastric mucosa via the generation of PGE2. COX-2 is expressed in several tissues and is induced in response to pro-inflammatory cytokines, which can lead to PGE2 production. Aspirin irreversibly inactivates both COX-1 and COX-2 and has several different pharmacological effects ranging from anti-platelet action at low doses to anti-inflammatory action at high doses is dependent on drug availability in the target tissue and recovery of COX activity through de novo enzyme synthesis. Abbreviations: AA, arachidonic acid; PG, prostaglandin; COX, cyclooxygenase; TXA2, thromboxane A2; and GI, gastrointestinal.
